Ortholog: zinc finger CCCH domain-containing protein 8
KEGG ortholog K24388
Symbol: ZC3H8

## Functional classification
  KEGG Orthology (KO) > Brite Hierarchies > Protein families: genetic information processing > Transcription factors
  KEGG Orthology (KO) > Brite Hierarchies > Protein families: genetic information processing > Transcription machinery
  Transcription factors > Eukaryotic type > Zinc finger > Cys3His zinc factors
  Transcription machinery > Eukaryotic type > RNA polymerase II system > Other transcription-related factors > Little elongation complex (LEC)

## Genes in model organisms
  Homo sapiens (human): ZC3H8
  Mus musculus (house mouse): Zc3h8
  Rattus norvegicus (rat): Zc3h8

## References
  Hwang ES et al. Transcriptional regulation of GATA-3 by an intronic regulatory region and fetal liver zinc finger protein 1. J Immunol 169:248-53 (2002) PMID:12077251
